Possible Homo sapiens genes, matched automatically to the figure's text: TRA, TRB, TRD, TRG, CD274, PDCD1

Caption: PD-1- PD-L1 pathway: (A) PD-1 is a checkpoint present on the surface of T cells. When PD-1 binds to its ligands, PD-L1/2 present on APC and cancer cells, this will result in the inhibition of T cell activity in favour of tumor survival. (B) Monoclonal antibodies against PD-1 or PDL-1/2 will lead to the activation of the immune response against the tumor cells.
Paper: Thyroid Dysfunctions Due to Immune Checkpoint Inhibitors: A Review. Rawaa El Sabbagh, et al. Int J Gen Med. 2020;13:1003-1009. PMC7650809, F2
Pathway figure: PD-1- PD-L1 pathway: (A) PD-1 is a checkpoint present on the surface of T cells
